Pathway figure: The mechanisms underlying microplastic/nanoplastic (MP/NP)-induced toxicity
Paper: Microplastic Neurotoxicity in the Prefrontal Cortex: A Review of Mechanisms and Neuropsychiatric Associations. Zixuan Liang, et al. Toxics. 2026 May;14(5). PMC13211500, F1
Text mining of the figure suggests these Homo sapiens genes: KEAP1, GSDMD, MAP3K1, CDC42, BAX

Caption: Schematic illustration of the mechanisms underlying microplastic/nanoplastic (MP/NP)-induced toxicity. Exposure to MPs/NPs induces mitochondrial ROS generation, thereby activating the MAPK signaling pathway (including JNK, MAP3K1, and Cdc42) and disrupting the NRF2–KEAP1-mediated antioxidant defense system, as evidenced by aberrant expression of enzymes such as HO-1 and SESTRIN2. Concurrently, MPs/NPs promote apoptotic cell death via downregulation of BCL-2 and upregulation of Caspase-8/-3 and BAX/BAK, in addition to triggering ferroptosis. In addition, they induce pyroptosis-mediated inflammatory responses, characterized by GSDMD cleavage and release of IL-1β and IL-18. Collectively, these cellular disturbances subsequently impair the hypothalamic–pituitary–adrenal axis, ultimately leading to dysregulation of thyroid hormone homeostasis. Note: ↑ indicates up-regulated; ↓ indicates down-regulated
